Pathway figure: Fast-Acting Antidepressants Rapidly Stimulate ERK Signaling and BDNF Release in Primary Neuronal Cultures
Paper: Fast-Acting Antidepressants Rapidly Stimulate ERK Signaling and BDNF Release in Primary Neuronal Cultures. Ashley E. Lepack, et al. Neuropharmacology. ;111:242-252. PMC5075989, F8

Caption: Rapid-acting antidepressants, including ketamine, LY341495, and GLYX-13 increase phospho-ERK and BDNF release via an activity dependent mechanism. This could occur via inhibition of NMDA receptors on tonic firing GABAergic neurons resulting in disinhibition of glutamatergic activity and a burst of extracellular glutamate. LY341495 blocks mGlur2/3 receptors that can be located on glutamate presynaptic terminals and regulate glutamate release. Increased release of glutamate leads to activation of AMPA receptors and depolarization of postsynaptic neurons resulting in activation of voltage dependent calcium channels (VDCCs) and subsequent BDNF release and TrkB receptor activation. TrkB receptors stimulate ERK and the mTORC1 signaling pathway, including pS6K resulting in increased translation of synaptic proteins, such as GluR1 and PSD95 required for synaptogenesis. The activity dependent action of these agents was confirmed in the current study by demonstrating that the neuronal silencing agent muscimol and the AMPA antagonist NBQX block the increase in phospho-ERK and BDNF release. A role for BDNF-TrkB signaling was demonstrated by blockade with the TrkB antagonist K252a.
